AVPR2
Organism: Homo sapiens
Identifier: P30518
Protein name: Vasopressin V2 receptor

Regulation collected from pathway and interaction resources:
1. AVP (Vasopressin-neurophysin 2-copeptin) activates AVPR2 [CellCall, CellChatDB, CellPhoneDB, CellTalkDB, EMBRACE, Fantom5, Guide2Pharma, HINT, HPMR, HPRD, ICELLNET, KEGG, KEGG-MEDICUS, Ramilowski2015, SIGNOR, Wang, connectomeDB2020, iTALK, scConnect; PMID 10519430, 10780976, 11012895, 11857925, 12446593, 15084136, 7774575, 9264324, 9322919, 9459574, 9864265, 9884074, 10644689, 33664408, 33742150, 34020960, 36054364, 32360346, 1560825]
2. OXT (Oxytocin-neurophysin 1 proprotein) activates AVPR2 [CellPhoneDB, CellTalkDB, EMBRACE, Fantom5, Guide2Pharma, ICELLNET, Ramilowski2015, connectomeDB2020, iTALK, scConnect; PMID 12660315, 7774575, 9264324, 9322919, 9459574, 9884074, 30737392]
3. GNAS (Neuroendocrine secretory protein 55) acts on AVPR2 [CellTalkDB, EMBRACE, Fantom5, HINT, HPRD, Ramilowski2015, STRING, connectomeDB2020, iTALK; PMID 8621513, 15782186, 34020960]
4. GNAS (Protein ALEX) acts on AVPR2 [CellTalkDB, EMBRACE, Fantom5, HINT, HPRD, Ramilowski2015, STRING, connectomeDB2020, iTALK; PMID 8621513, 15782186, 34020960]
5. GNAS (Guanine nucleotide-binding protein G(s) subunit alpha isoforms short) acts on AVPR2 [CellTalkDB, EMBRACE, Fantom5, HINT, HPRD, Ramilowski2015, STRING, connectomeDB2020, iTALK; PMID 8621513, 15782186, 34020960]
6. GNAS (Guanine nucleotide-binding protein G(s) subunit alpha isoforms XLas) acts on AVPR2 [CellTalkDB, EMBRACE, Fantom5, HINT, HPRD, Ramilowski2015, STRING, connectomeDB2020, iTALK; PMID 8621513, 15782186, 34020960]
7. C1QTNF1 (Complement C1q tumor necrosis factor-related protein 1) acts on AVPR2 [CellTalkDB, Cellinker, EMBRACE, Fantom5, HPRD, Lit-BM-17, Ramilowski2015, connectomeDB2020, iTALK; PMID 12409230]
8. GRK5 (G protein-coupled receptor kinase 5) acts on AVPR2 [HPRD, PhosphoPoint; PMID 10858434]
9. PRKACA (cAMP-dependent protein kinase catalytic subunit alpha) acts on AVPR2 [PhosphoSite, iPTMnet; PMID 18578504]
10. Signalling regulators without a cited paper, each acts on AVPR2: PRKACB [iPTMnet]
11. Phosphorylation at Ser255 by PRKACA [PhosphoSite]
12. Binding partners, no direction known: ALG3 [KEGG]; NR4A2 [KEGG]

Intercellular roles and location: adhesion, cell adhesion, cell surface, extracellular, intracellular, plasma membrane, plasma membrane transmembrane, receptor, transmembrane